Curated chemical-gene interactions, Comparative Toxicogenomics Database
Organism: Mus musculus

Effects on cell and tissue processes:
- the compound affects negative regulation of regulatory T cell differentiation, in T-Lymphocytes (PMID 24646699)
- the compound affects positive regulation of T cell mediated cytotoxicity directed against tumor cell target, in Skin (PMID 24646699)

Compound: Xanthines (MeSH D014970)
